N-Substituted aminoacyl-tRNA (cpd12414) in ModelSEED biochemistry

formula C18H24NO18P2R5, charge -2, mass 609.0

KEGG C03880

Consumed in:
- H2O + N-Substituted aminoacyl-tRNA <=> H+ + tRNA + N-Substituted amino acid (rxn06624, EC 3.1.1.29)
- H2O + N-Substituted aminoacyl-tRNA <=> ADP + tRNA + N-Substituted amino acid (rxn31678, EC 3.1.1.29)